Organism: Candida maltosa (Yeast)

Sub-pathway: 5-amino-1-(5-phospho-D-ribosyl)imidazole-4-carboxamide from 5-amino-1-(5-phospho-D-ribosyl)imidazole-4-carboxylate
Step 1 of 2: Phosphoribosylaminoimidazole-succinocarboxamide synthase, gene ADE1, UniProt P27602, EC 6.3.2.6
  5-amino-1-(5-phospho-D-ribosyl)imidazole-4-carboxylate + L-aspartate + ATP = (2S)-2-[5-amino-1-(5-phospho-beta-D-ribosyl)imidazole-4-carboxamido]succinate + ADP + phosphate + 2 H(+) [RHEA:22628]

Pathway: IMP biosynthesis via de novo pathway (purine metabolism) in Candida maltosa (Yeast).
